falcarindiol
organism not stated, Comparative Toxicogenomics Database, MeSH C034379

Falcarindiol affects the localization of protein:
- NFE2L2 (PMID 20026152)
